# SERPINA1 mutation
KEGG variant 5265v1, Homo sapiens
Type: Loss of function
Gene: SERPINA1  serpin family A member 1

Variations:
mutations; OmimVar: 107400

Networks:
Coagulation cascade (nt06514)

Diseases:
Alpha-1-antitrypsin deficiency (H01103)
Chronic obstructive pulmonary disease (COPD) (H01714)

References:
de Loyola MB et al. Alpha-1-antitrypsin: A possible host protective factor against Covid-19. Rev Med Virol 31:e2157 (2021) doi:10.1002/rmv.2157
Chappell S et al. Cryptic haplotypes of SERPINA1 confer susceptibility to chronic obstructive pulmonary disease. Hum Mutat 27:103-9 (2006) doi:10.1002/humu.20275
